# DSIF complex (DRB sensitivity-inducing factor complex)

Organism: Homo sapiens

## Subunits
Transcription elongation factor SPT4 (SUPT4H1, UniProt P63272). Component of the DRB sensitivity-inducing factor complex (DSIF complex), which regulates mRNA processing and transcription elongation by RNA polymerase II. DSIF positively regulates mRNA capping by stimulating the mRNA guanylyltransferase activity of RNGTT/CAP1A. DSIF also acts cooperatively with the negative elongation factor complex (NELF complex) to enhance transcriptional pausing at sites proximal to the promoter. Transcriptional pausing may facilitate the assembly of an elongation competent RNA polymerase II complex. DSIF and NELF promote pausing by inhibition of the transcription elongation factor TFIIS/S-II. TFIIS/S-II binds to RNA polymerase II at transcription pause sites and stimulates the weak intrinsic nuclease activity of the enzyme. Cleavage of blocked transcripts by RNA polymerase II promotes the resumption of transcription from the new 3' terminus and may allow repeated attempts at transcription through natural pause sites. DSIF can also positively regulate transcriptional elongation and is required for the efficient activation of transcriptional elongation by the HIV-1 nuclear transcriptional activator, Tat. DSIF acts to suppress transcriptional pausing in transcripts derived from the HIV-1 LTR and blocks premature release of HIV-1 transcripts at terminator sequences.
Transcription elongation factor SPT5 (SUPT5H, UniProt O00267). Component of the DRB sensitivity-inducing factor complex (DSIF complex), which regulates mRNA processing and transcription elongation by RNA polymerase II. DSIF positively regulates mRNA capping by stimulating the mRNA guanylyltransferase activity of RNGTT/CAP1A. DSIF also acts cooperatively with the negative elongation factor complex (NELF complex) to enhance transcriptional pausing at sites proximal to the promoter. Transcriptional pausing may facilitate the assembly of an elongation competent RNA polymerase II complex. DSIF and NELF promote pausing by inhibition of the transcription elongation factor TFIIS/S-II. TFIIS/S-II binds to RNA polymerase II at transcription pause sites and stimulates the weak intrinsic nuclease activity of the enzyme. Cleavage of blocked transcripts by RNA polymerase II promotes the resumption of transcription from the new 3' terminus and may allow repeated attempts at transcription through natural pause sites. DSIF can also positively regulate transcriptional elongation and is required for the efficient activation of transcriptional elongation by the HIV-1 nuclear transcriptional activator, Tat. DSIF acts to suppress transcriptional pausing in transcripts derived from the HIV-1 LTR and blocks premature release of HIV-1 transcripts at terminator sequences.